Pathway figure: ICE/CBF-SVALKA COR signaling pathway
Paper: SVALKA: A Long Noncoding Cis-Natural Antisense RNA That Plays a Role in the Regulation of the Cold Response of Arabidopsis thaliana. Nicholas M. Kiger, et al. Noncoding RNA. 2024 Dec;10(6). PMC11677326, F3
Possible Homo sapiens genes, matched automatically to the figure's text: MAPK1, MAPK3, MAPK11, MAPK12, MAPK13, MAPK14, MAPK8, MAPK9, MAPK10, DICER1, FBXW7, YWHAQ, EED, EZH1, EZH2, SUZ12, CALCR, CALR, SLC6A8, ICE2, ICE1, CEBPZ

Caption: Overview of the ICE/CBF-SVALKA COR signaling pathway. Acronyms are as follows: MAPK, mitogen-activated protein kinase; OST1, Open stomata 1; ICE1/2 Inducer of CBF Expression; CBF, C-repeat Binding Factor; COR, Col regulated genes; CRT/DRE, C-repeat/Dehydration Responsive Element; GA, gibberellin; SA, salicylic acid; BR, brassinosteroids; DICER/AGO, Dicer enzyme ARGONAUTE enzyme; PRC2 Polycomb Repressor Complex 2. Figure is updated and adapted from reference [47]. Created with BioRender.com
